Curated chemical-gene interactions, Comparative Toxicogenomics Database
Organism: Cricetulus griseus

Interactions in context:
- the compound inhibits the reaction [cupric chloride affects the localization of ATP7A protein] (PMID 20566629)
- the compound promotes the reaction [Thiram results in decreased activity of CAT protein] (PMID 17728093)
- the compound promotes the reaction [Thiram results in increased activity of SOD1 protein] (PMID 17728093)

Effects on cell and tissue processes:
- the compound results in decreased glutathione biosynthetic process, in CHO Cells (PMID 20566629)

Compound: Buthionine Sulfoximine (MeSH D019328)
